MNXR187603: NAD(P)H sulfur oxidoreductase (CoA-dependent)

Reaction: hydrogen sulfide + NAD(P) = NAD(P)H + elemental sulfur
Not balanced or not checked.
Compounds:
- hydrogen sulfide (MNXM1366460; chebi:29919), HS, charge -1, SMILES [H][S-]
- NAD(P) (MNXM137; metacycM:NAD-P-OR-NOP), C21H25N7O14P2*, charge -1, SMILES [*]O[C@@H]1[C@H](O)[C@@H](COP(=O)([O-])OP(=O)([O-])OC[C@H]2O[C@@H]([N+]3=CC=CC(C(N)=O)=C3)[C@H](O)[C@@H]2O)O[C@H]1N1C=NC2=C(N)N=CN=C21
- NAD(P)H (MNXM162231; metacycM:NADH-P-OR-NOP), C21H26N7O14P2*, charge -2, SMILES [*]O[C@@H]1[C@H](O)[C@@H](COP(=O)([O-])OP(=O)([O-])OC[C@H]2O[C@@H](N3C=CCC(C(N)=O)=C3)[C@H](O)[C@@H]2O)O[C@H]1N1C=NC2=C1N=CN=C2N
- elemental sulfur (MNXM2820; chebi:33403)
EC numbers: 1.8.1.18 (NAD(P)H sulfur oxidoreductase (CoA-dependent))

The same reaction in each source database:
- ModelSEED rxn47728: H2S + NAD-P-OR-NOP = H+ + Elemental-Sulfur + NADH-P-OR-NOP
